STAB1
Organism: Homo sapiens
Protein name: Stabilin-1

Receptors in cell-cell communication lists:
- NTM (Neurotrimin): listed by Cellinker (via LIANA)